Toluene degradation (pathway)

ModelSEED model template for microbial. Each reaction is followed by the functional roles that bring it into a model.

H2O + NAD + p-Hydroxybenzaldehyde <=> NADH + 2 H+ + 4-Hydroxybenzoate (rxn00957; conditional)
H2O + NADP + p-Hydroxybenzaldehyde <=> NADPH + 2 H+ + 4-Hydroxybenzoate (rxn00958; conditional)
NAD + Phenylcarbinol <=> NADH + H+ + Benzaldehyde (rxn01293; conditional)
  requires: aryl-alcohol dehydrogenase (EC 1.1.1.90)
H2O + NAD + Benzaldehyde <=> NADH + 2 H+ + Benzoate (rxn01032; conditional)
4-Methylmuconolactone <=> 3-Methylmuconolactone (rxn03109; conditional)
3-Methylmuconolactone <=> H+ + 4-Methyl-3-oxoadipate-enol-lactone (rxn16087; conditional)
NADH + O2 + H+ + Tosylate <=> H2O + NAD + 4-Sulfobenzyl alcohol (rxn03593; conditional)
NAD + 4-Sulfobenzyl alcohol <=> NADH + H+ + 4-Sulfobenzaldehyde (rxn03583; conditional)
  requires: 4-(hydroxymethyl)benzenesulfonate dehydrogenase (EC 1.1.1.257)
H2O + NAD + 4-Sulfobenzaldehyde <=> NADH + 2 H+ + 4-Sulfobenzoate (rxn03584; conditional)
NADH + O2 + H+ + 4-Sulfobenzoate <=> NAD + Sulfite + Protocatechuate (rxn01197; conditional)
  requires: 4-sulfobenzoate 3,4-dioxygenase (EC 1.14.12.8)
NADH + O2 + H+ + Tosylate <=> NAD + Sulfite + 4-Methylcatechol (rxn03606; conditional)
O2 + 4-Methylcatechol <=> 2 H+ + 3-Methyl-cis,cis-muconate (rxn03611; conditional)
  requires: catechol 1,2-dioxygenase (EC 1.13.11.1)
H+ + 3-Methyl-cis,cis-muconate <=> 3-Methylmuconolactone (rxn16091; conditional)
4-Methylmuconolactone <=> H+ + 3-Methyl-cis,cis-muconate (rxn03612; conditional)
H2O + E-Phenylitaconyl-CoA <=> (Hydroxymethylphenyl)succinyl-CoA (rxn03878; conditional)
NAD + (Hydroxymethylphenyl)succinyl-CoA <=> NADH + H+ + Benzoylsuccinyl-CoA (rxn03860; conditional)
  requires: 3-hydroxyacyl-CoA dehydrogenase (EC 1.1.1.35)
CoA + Benzoylsuccinyl-CoA <=> Succinyl-CoA + Benzoyl-CoA (rxn03867; conditional)
Succinyl-CoA + Benzylsuccinate <=> Succinate + Benzylsuccinyl-CoA (rxn03868; conditional)
H2O + Phenylcarbinol + Oxidizedferredoxin <=> O2 + 2 H+ + Toluol + Reducedferredoxin (rxn11959; conditional)
NADH + O2 + H+ + Toluol <=> NAD + Toluene-cis-dihydrodiol (rxn02539; conditional)
NAD + Toluene-cis-dihydrodiol <=> NADH + H+ + 3-Methylcatechol (rxn02860; conditional)
NADH + O2 + H+ + 2,4-Dichlorotoluene => NAD + 4,6-Dichloro-3-methyl-cis-1,2-dihydroxycyclohexa-3,5-diene (rxn16063; conditional)
NAD + 4,6-Dichloro-3-methyl-cis-1,2-dihydroxycyclohexa-3,5-diene => NADH + H+ + 4,6-Dichloro-3-methylcatechol (rxn16075; conditional)
O2 + 4,6-Dichloro-3-methylcatechol => 2 H+ + 3,5-Dichloro-2-methylmuconate (rxn16076; gapfilling)
H+ + 3,5-Dichloro-2-methylmuconate <=> 3,5-Dichloro-2-methylmuconolactone (rxn16077; conditional)
3,5-Dichloro-2-methylmuconolactone <=> H+ + Cl- + 3-Chloro-2-methyldienelactone (rxn16079; conditional)
3,5-Dichloro-2-methylmuconate <=> Cl- + 2-Chloro-5-methyl-cis-dienelactone (rxn16083; conditional)
H2O + 3-Chloro-2-methyldienelactone => H+ + 3-Chloro-2-methylmaleylacetate (rxn16082; conditional)
H2O + 2-Chloro-5-methyl-cis-dienelactone => H+ + 2-Chloro-5-methylmaleylacetate (rxn16084; conditional)
NADH + 2-Chloro-5-methylmaleylacetate <=> NAD + Cl- + 5-Methylmaleylacetate (rxn16085; conditional)
NADH + H+ + 5-Methylmaleylacetate => NAD + 2-Methyl-3-oxoadipate (rxn16086; conditional)
H2O + 4-Methyl-3-oxoadipate-enol-lactone => 4-Methyl-3-oxoadipate (rxn16088; gapfilling)
H2O + NADP + Benzaldehyde <=> NADPH + 2 H+ + Benzoate (rxn01033; conditional)
NADPH + O2 + H+ + Toluol <=> H2O + NADP + o-Cresol (rxn02540; conditional)
NADPH + O2 + H+ + o-Cresol <=> H2O + NADP + 3-Methylcatechol (rxn02577; conditional)
NADPH + O2 + H+ + Toluol <=> H2O + NADP + m-Cresol (rxn02541; conditional)
NADPH + O2 + H+ + m-Cresol <=> H2O + NADP + 3-Methylcatechol (rxn02545; conditional)
NADP + 3-Hydroxybenzyl alcohol <=> NADPH + H+ + 3-Hydroxybenzaldehyde (rxn02887; conditional)
  requires: 3-hydroxybenzyl-alcohol dehydrogenase (EC 1.1.1.97)
H2O + NADP + 3-Hydroxybenzaldehyde <=> NADPH + 2 H+ + 3-Hydroxybenzoate (rxn07481; conditional)
H2O + NAD + 3-Hydroxybenzaldehyde <=> NADH + 2 H+ + 3-Hydroxybenzoate (rxn07482; conditional)
Fumarate + Toluol <=> Benzylsuccinate (rxn03877; conditional)
  requires: benzylsuccinate synthase (EC 4.1.99.11)
NADH + O2 + H+ + m-Cresol <=> H2O + NAD + 3-Hydroxybenzyl alcohol (rxn07480; conditional)